A biochemical reaction

## Equation
trans,trans-Farnesyl diphosphate <=> Germacrene B + Diphosphate

## Compounds
  Diphosphate (C00013, H4P2O7)
  trans,trans-Farnesyl diphosphate (C00448, C15H28O7P2)
  Germacrene B (C09672, C15H24)

## Substrate-product pairs
  trans,trans-Farnesyl diphosphate / Germacrene B (RC01820)

## Pathways
  Sesquiterpenoid and triterpenoid biosynthesis (map00909)

Name of this reaction: (2E,6E)-farnesyl-diphosphate diphosphate-lyase (germacrene-B-forming)
KEGG reaction R08545

## Enzymes
  (E,E)-germacrene B synthase (EC 4.2.3.71)

## Orthologs
  (E,E)-germacrene B synthase (SSTLH1, K15801)

## Cross-references
  RHEA: 25447
